A compound

## Properties
Formula: C33H41O22
Exact mass: 789.2089
Mol weight: 789.66

## Reactions
Delphinidin 3,5-diglucoside + UDP-glucose <=> this compound + UDP (R07912, EC 2.4.1.238)
this compound <=> Gentiodelphin (R07925)

## Pathways
Anthocyanin biosynthesis (map00942)

## Classification
Lipids > PK  Polyketides > PK12 Flavonoids > PK1201 Anthocyanidins
Phytochemical compounds > Flavonoids > Flavonoids > Anthocyanidins and anthocyanins
Glycosides > O-glycosides > Anthocyanin glycosides > Glycosylated delphinidin
Dietary phytochemicals [br08012.html] > Flavonoids

This compound is Delphinidin 3,5,3'-triglucoside.
KEGG compound C16314

## Cross-references
PubChem: 47205622
NIKKAJI: J2.801.742A
